HTH-type transcriptional regulator AppY (appY, b0564, UniProt P05052)

Organism: Escherichia coli K-12 MG1655
General function: transcription, DNA-templated
Specific function: Induces the synthesis of acid phosphatase (AppA) and several other polypeptides (such as AppBC) during the deceleration phase of growth. It also acts as a transcriptional repressor for one group of proteins that are synthesized preferentially in exponential growth and for one group synthesized only in the stationary phase. Also involved in the stabilization of the sigma stress factor RpoS during stress conditions.

Gene Ontology
Function: cellular response to phosphate starvation; positive regulation of transcription, DNA-templated; sequence-specific DNA binding; sequence-specific DNA binding transcription factor activity; transcription, DNA-templated